Text mining of the figure suggests these Homo sapiens genes: IFNAR1, JAK1, STAT3, CASP7

Caption: PD-L1 expressed on tumor cells engages PD-1 to deliver inhibitory signals to T cells. PD-L1 may also deliver inhibitory signals to tumor cells to attenuate IFN-mediated cytotoxicity through a STAT3/caspase-7–dependent pathway. The conserved RMLDVEKC motif of PD-L1 is required to counteract IFN toxicity, while the DTSSK motif prevents this function. Thus, PD-L1 provides tumor cells with a dual escape mechanism from T cell–dependent cytotoxicity. IFNAR1, interferon alpha/beta receptor alpha chain.
Paper: Revisiting the PD-1 pathway. Nikolaos Patsoukis, et al. Sci Adv. 2020 Sep;6(38):eabd2712. PMC7500922, F4
Pathway figure: Revisiting the PD-1 pathway
